Text mining of the figure suggests these Homo sapiens genes: IGF1, PDK1, IRS1, TSC2, TSC1, RHEB
Text mining of the figure suggests these Mus musculus genes: Pdk1, Tsc2, Mtor, Tsc1, Rheb

Caption: PI3K-AKT-mTOR signaling and Metformin targets. The AKT signaling pathway can be triggered by insulin-like growth factor 1 (IGF-1) and insulin, which bind to transmembrane receptors tirosine kinase (RTK) leading to IRS-1/2 phosphorylation, PI3K activation and subsequent phosphatidylinositol-4,5-bisphosphate (PIP2) to phosphatidylinositol-3,4,5-trisphosphate (PIP3) conversion. AKT and PDK1 bind to PIP3 at the plasma membrane, and PDK1 phosphorylates the activation loop of AKT at T308. RTK signaling also activates mTOR complex 2 (mTORC2) through an unknown mechanism, and mTORC2 phosphorylates AKT on S473. Active AKT is responsible for the inhibition of negative regulators of mTOR, such as tuberous sclerosis complex (TSC1/2), which induces the mTOR activator Rheb, thereby releasing the mTOR complex to phosphorylate its targets. mTORC1 activity inhibits autophagy. The Metformin enters the cell through organic cation transporters (OCTs) and is able to inhibit mTORC1 complex, while also activating AMPK thus leading to autophagy activation.
Paper: Insulin and Autophagy in Neurodegeneration. Natália Prudente de Mello, et al. Front Neurosci. 2019;13:491. PMC6558407, F2
Pathway figure: PI3K-AKT-mTOR signaling and Metformin targets
